Organism: Homo sapiens
Source: CORUM
Purification: anti bait coimmunoprecipitation
Reference: PMID 11713266

Subunits (5):
- DDX20 (DEAD-box helicase 20): Probable ATP-dependent RNA helicase DDX20
- GEMIN2 (gem nuclear organelle associated protein 2): Gem-associated protein 2
- GEMIN4 (gem nuclear organelle associated protein 4): Gem-associated protein 4
- SMN1 (survival of motor neuron 1, telomeric): Survival motor neuron protein
- SNRPB (small nuclear ribonucleoprotein polypeptides B and B1): Small nuclear ribonucleoprotein-associated proteins B and B'

Complex: Anti-SMN protein complex
Functions: cytoplasm; RNA splicing; protein-containing complex assembly
